Organism: Francisella tularensis subsp. holarctica (strain OSU18)

Sub-pathway: 1-deoxy-D-xylulose 5-phosphate from D-glyceraldehyde 3-phosphate and pyruvate
Step 1 of 1: 1-deoxy-D-xylulose-5-phosphate synthase, gene dxs (FTH_1047), UniProt Q0BLU9, EC 2.2.1.7
  D-glyceraldehyde 3-phosphate + pyruvate + H(+) = 1-deoxy-D-xylulose 5-phosphate + CO2 [RHEA:12605]
  Cofactors: Mg(2+), thiamine diphosphate
  Function: Catalyzes the acyloin condensation reaction between C atoms 2 and 3 of pyruvate and glyceraldehyde 3-phosphate to yield 1-deoxy-D-xylulose-5-phosphate (DXP).
  Evidence for the pathway: by sequence model

Pathway: 1-deoxy-D-xylulose 5-phosphate biosynthesis (metabolic intermediate biosynthesis) in Francisella tularensis subsp. holarctica (strain OSU18).
